Relations of Homo sapiens DUSP18 in HumanCyc, through Pathway Commons
The pairs below are inferred automatically from reactions and complexes. Any citations are for those, not for the pair itself.

DUSP18 catalyses a step that precedes the step catalysed by GALNT1 [PMID 7592619, 8690719]; GALNT10; GALNT11; GALNT12; GALNT13; GALNT14; GALNT15; GALNT16; GALNT17; GALNT18; GALNT2; GALNT3; GALNT4; GALNT5; GALNT6; GALNT7; GALNT8; GALNT9; GALNTL6; OGT [PMID 2137449]; SELENOO [PMID 30270044]; TPST1 [PMID 9501187]; TPST2.